Caption: Mechanistics pathway of formation HCA in prevalence in thermally processed meat product
Paper: Inhibitory effects of honey-containing marinades on the production of heterocyclic amines (HCAs) in grilled meat: a review. Shnathini Santharaguru, et al. J Food Sci Technol. 2026 Apr 28;63(6). PMC13184048, F3
Pathway figure: Inhibitory effects of honey-containing marinades on the production of heterocyclic amines (HCAs) in grilled meat: a review
